LARP1
Organism: Homo sapiens
Identifier: Q6PKG0
Protein name: La-related protein 1

Regulation collected from pathway and interaction resources:
AKT1 (RAC-alpha serine/threonine-protein kinase) inhibits LARP1 [SIGNOR, iPTMnet; PMID 28650797]
ATM (Serine-protein kinase ATM) acts on LARP1 [SPIKE; PMID 17525332]
CDK2 (Cyclin-dependent kinase 2) activates LARP1 [HPRD, PhosphoSite, SIGNOR, iPTMnet, phosphoELM; PMID 34449924]
MYC (Myc proto-oncogene protein) activates LARP1 [SPIKE; PMID 17093053]
Signalling regulators without a cited paper, each activates LARP1: GSK3A, PAK4, PRKACA, PRKCZ [PhosphoNetworks, Wang]
Signalling regulators without a cited paper, each acts on LARP1: MAPK1 [iPTMnet]; MTOR [HPRD, PhosphoSite, iPTMnet, phosphoELM]
Phosphorylation at Thr226 by CDK2 [PhosphoSite]
Phosphorylation at Thr303 by CDK2 [PhosphoSite]
Phosphorylation at Thr572 by CDK2 [HPRD, PhosphoSite, phosphoELM]
Phosphorylation at Thr649 by CDK2 [PhosphoSite]
Phosphorylation at Ser689 by MTOR [HPRD, PhosphoSite, phosphoELM]
Phosphorylation at Ser697 by CDK2 [HPRD, PhosphoSite, phosphoELM]; MTOR [HPRD, PhosphoSite, phosphoELM]
Phosphorylation at Ser766 by MTOR [PhosphoSite]
Phosphorylation at Ser774 by CDK2 [PhosphoSite]; MTOR [PhosphoSite]
Phosphorylation at Ser847 by AKT1 [SIGNOR; PMID 28650797]
Phosphorylation at Ser1056 by AKT1 [SIGNOR; PMID 28650797]
Binding partners, no direction known: YWHAB [DOMINO, HINT, HPRD, IntAct, SPIKE; PMID 15324660, 17353931, 24255178, 35271311, 36931259, 17145710]; YWHAE [HINT, IntAct; PMID 35271311, 36931259]; YWHAG [DOMINO, HINT, HPRD, IntAct, SPIKE; PMID 15324660, 17353931, 35271311, 36931259, 17145710]; YWHAQ [DOMINO, HINT, HPRD, IntAct, SPIKE; PMID 15324660, 17353931, 35271311, 36931259, 17145710]; YWHAZ [DOMINO, HINT, HPRD, IntAct, SPIKE; PMID 15324660, 15161933, 17353931, 35271311, 36931259, 17145710]

Intercellular roles and location: intracellular